Relations of Homo sapiens (R)-4'-phosphonatopantothenate(3-) in Recon X, through Pathway Commons
The pairs below are inferred automatically from reactions and complexes. Any citations are for those, not for the pair itself.

(R)-4'-phosphonatopantothenate(3-) is produced from pantothenic acid [PMID 11479594, 11923312, 12554685].
(R)-4'-phosphonatopantothenate(3-) is used to produce N-[(R)-4-phosphonatopantothenoyl]-L-cysteinate(3-) [PMID 11923312, 12906824, 15893380]; adenosine 5'-monophosphate; cytidine 5'-monophosphate(2-) [PMID 11923312, 12906824, 15893380].
(R)-4'-phosphonatopantothenate(3-) reacts with CTP(4-) [PMID 11923312, 12906824, 15893380]; L-cysteine [PMID 11923312, 12906824, 15893380].